Pathway: chitin degradation
Organism: Pinctada maxima (Silver-lipped pearl oyster) (White-lipped pearl oyster)

Class: Glycan degradation

Member: Putative beta-hexosaminidase, UniProt P86956, EC 3.2.1.52
  Hydrolysis of terminal non-reducing N-acetyl-D-hexosamine residues in N-acetyl-beta-D-hexosaminides.
  Location: Secreted
  Evidence for the pathway: by similarity
